Regulator: RBPJ/NOTCH
Type: complex
Organism: Homo sapiens
Identifier: SIGNOR-C97
Members: NOTCH1, RBPJ, NOTCH

Targets:
1. RBPJ/NOTCH (complex) up-regulates Quiescence (phenotype) (indirect). PMID 22045613
2. RBPJ/NOTCH (complex) increases the expression of CCND1 by transcriptional regulation. PMID 11486031
3. RBPJ/NOTCH (complex) increases the expression of CDKN1A by transcriptional regulation. PMID 15866158
4. RBPJ/NOTCH (complex) up-regulates the quantity of DUSP1 by transcriptional regulation (indirect). PMID 17158101
5. RBPJ/NOTCH (complex) increases the expression of HES1 by transcriptional regulation. PMID 7566092
6. RBPJ/NOTCH (complex) increases the expression of HEY1 by transcriptional regulation. PMID 21193018
7. RBPJ/NOTCH (complex) increases the expression of HIF1A by transcriptional regulation. PMID 19808903
8. RBPJ/NOTCH (complex) increases the expression of MYC by transcriptional regulation. PMID 16847353
9. RBPJ/NOTCH (complex) increases the expression of NRARP by transcriptional regulation. PMID 11783997
10. RBPJ/NOTCH (complex) increases the expression of PAX7 by transcriptional regulation. PMID 22493066
11. RBPJ/NOTCH (complex) represses the expression of MYOD1 by transcriptional regulation. PMID 10066785